Organism: Homo sapiens

Regulation collected from pathway and interaction resources:
Signalling regulators without a cited paper, each activates [this gene product]: LAMA1, LAMA2, LAMA3, LAMA4, LAMA5, LAMB1, LAMB2, LAMB3, LAMC1, LAMC2 [CellChatDB, Wang]; LAMB4 [Wang]; LAMC3 [CellChatDB, KEGG, Wang]
FOXP3 (Forkhead box protein P3) regulates transcription of [this gene product] [HTRIdb; PMID 20554955]

Intercellular roles and location: intracellular, receptor, transmembrane, transporter

Target: SV2C
Identifier: Q496J9
Protein name: Synaptic vesicle glycoprotein 2C